(5Z,8Z,11Z)-eicosatrienoate (cpd40951) in ModelSEED biochemistry

formula C20H33O2, charge -1; SMILES CCCCCCCC/C=C\C/C=C\C/C=C\CCCC(=O)[O-]; InChIKey UNSRRHDPHVZAHH-YOILPLPUSA-M

Synonyms: (5Z,8Z,11Z)-icosa-5,8,11-trienoate; (5Z,8Z,11Z)-icosa-5,8,11-trienoic acid; (5Z,8Z,11Z)-icosatrienoate; (5Z,8Z,11Z)-icosatrienoic acid; C20:3(omega-9)(1-); mead acid

MetaCyc CPD-24529; ChEBI 78043

Consumed in:
- O2 + (5Z,8Z,11Z)-eicosatrienoate => (12S)-hydroperoxy-(5Z,8Z,10E)-eicosatrienoate (rxn51369)
- O2 + (5Z,8Z,11Z)-eicosatrienoate + reduced [NADPH--hemoprotein reductase] <=> H2O + H+ + 19-hydroxy-(5Z,8Z,11Z)-eicosatrienoate + oxidized [NADPH--hemoprotein reductase] (rxn52882)
- O2 + (5Z,8Z,11Z)-eicosatrienoate + reduced [NADPH--hemoprotein reductase] <=> H2O + H+ + 20-hydroxy-(5Z,8Z,11Z)-eicosatrienoate + oxidized [NADPH--hemoprotein reductase] (rxn52902)